Automatic matches of the figure's words to Homo sapiens gene names (unchecked): CORD1, GPR162, ADRA1D, ERVK-13, RTN4RL1, ROCK1, ROCK2, RHOA

Caption: Proposed mechanism by which TT protects the neurons after SCI. After SCI, “Naive” astrocytes are activated, and “Reactive” astrocytes secrete inflammatory mediators to directly damage neurons. In addition, CSPGs will bind to NGR1, 3, activate downstream RhoA/ROCK signaling pathway to inhibit neurite outgrowth, which indirectly damage neurons. TT can effectively inhibit the activation of astrocytes to promote axonal outgrowth after SCI.
Paper: Water Treadmill Training Ameliorates Neurite Outgrowth Inhibition Associated with NGR/RhoA/ROCK by Inhibiting Astrocyte Activation following Spinal Cord Injury. Xinwang Ying, et al. Oxid Med Cell Longev. 2022;2022:1724362. PMC8977293, F8
Pathway figure: Water Treadmill Training Ameliorates Neurite Outgrowth Inhibition Associated with NGR/RhoA/ROCK by Inhibiting Astrocyte Activation following Spinal Cord Injury
